macluraxanthone C
Equus caballus, Comparative Toxicogenomics Database, MeSH C419729

Interactions in context:
- macluraxanthone C binds to and results in decreased activity of BCHE protein (PMID 19596285)
